Automatic matches of the figure's words to Homo sapiens gene names (unchecked): ATF6, XBP1, ATF4
Automatic matches of the figure's words to Mus musculus gene names (unchecked): Atf6, Xbp1, Atf4

Caption: The ISR/ERSR/UPR pathway. Various stressors including ER stress activate the ISR []. The ERSR also includes the UPR []. Note that the ISR inhibits general protein synthesis and increases translation of select mRNA such as Atf4. Then, ATF4 mediates the transcriptional arm of the ISR. While regulation of gene transcription via sXBP1 and ATF6 is the major component of the UPR, IRE1 may also activate the pro-apoptotic kinase JNK as well as degrade ER-associated mRNAs as well as miRNAs (not shown on this schematic) []. Unlike the pro-homeostatic transcriptional UPR, those IRE1 activities are cytotoxic [].
Paper: The Proteostasis Network: A Global Therapeutic Target for Neuroprotection after Spinal Cord Injury. Scott R. Whittemore, et al. Cells. 2022 Nov;11(21):3339. PMC9658791, F3
Pathway figure: Proteostasis Network: A Global Therapeutic Target for Neuroprotection after Spinal Cord Injury
